SRC (SRC proto-oncogene, non-receptor tyrosine kinase) (part 2 of 3)
Homo sapiens, CollecTRI2

Regulator class: candidate transcription cofactor
Content: signed links from curated resources and from text mining of abstracts (ExTRI2); counts in brackets are statements of an increase or a decrease

Activated targets, continued:
- ITK: ExTRI2 (6 up, 0 down); PMID 12163161, 9326591
- ITPR3: ExTRI2; PMID 16257270
- JAK1: ExTRI2 (2 up, 0 down); PMID 9006890
- JAK2: ExTRI2 (3 up, 0 down); PMID 9006890, 21536676, 10409649, 25377086, 27654855, 30106097
- JUN (Jun proto-oncogene, AP-1 transcription factor subunit): ExTRI2 (13 up, 1 down); PMID 16860316, 12958188, 26001294, 1535827, 26318418, 19447875, 1906140, 12810717 and 6 more
- KCNB1: ExTRI2 (6 up, 0 down); PMID 12615930, 22106938, 24597762, 10980613, 10921884, 22745487
- KCND2: ExTRI2; PMID 23343624
- KCND3: ExTRI2 (3 up, 0 down); PMID 18620005, 23343624
- KCNH2: ExTRI2; PMID 24587194
- KDR: ExTRI2 (9 up, 1 down); PMID 16322069, 31690042, 17110601, 37165911, 12023952, 27420801
- KIF1C: ExTRI2; PMID 35654143
- KLF2: ExTRI2; PMID 34363795
- KLF4 (KLF transcription factor 4): ExTRI2 (3 up, 0 down); PMID 32084531, 22653776
- KLF5: ExTRI2; PMID 36633714
- KLK3: ExTRI2; PMID 16648561, 18223692, 18687691, 12124798
- KLK6: ExTRI2; PMID 18283336
- KRAS: ExTRI2 (2 up, 0 down); PMID 20532039, 30644389, 22829592
- KRT18: ExTRI2; PMID 7508123
- KRT5 (keratin 5): ExTRI2; PMID 25051199
- KSR1: ExTRI2; PMID 15845549
- LCK: ExTRI2 (2 up, 0 down); PMID 20971076, 10698302, 7930601, 2558056
- LCN2: ExTRI2; PMID 34588619
- LDHA: ExTRI2; PMID 28218905, 35102488, 37507768
- LDLR: ExTRI2; PMID 11788464
- LGALS3: ExTRI2; PMID 35231451
- LGMN: ExTRI2 (4 up, 0 down); PMID 37977223
- LGR5: ExTRI2; PMID 33997693
- LIF: ExTRI2 (2 up, 0 down); PMID 19255255, 34530889
- LIN28A: ExTRI2 (2 up, 0 down); PMID 19347759, 24499937, 19878981
- LINC00520: ExTRI2; PMID 27626181
- LOXL1 (lysyl oxidase like 1): ExTRI2; PMID 32424143
- LPL: ExTRI2 (2 up, 0 down); PMID 26447765
- LRPAP1: ExTRI2; PMID 14712229
- LYN: ExTRI2 (6 up, 0 down); PMID 19066080, 36763244, 32082487, 9235982, 23396948, 9101470, 19861160, 8195169 and 2 more
- LYVE1: ExTRI2; PMID 17011702
- MAD2L1: ExTRI2; PMID 21751967
- MALAT1: ExTRI2; PMID 16079136
- MALT1: ExTRI2; PMID 26767426
- MAP2K1: ExTRI2 (3 up, 0 down); PMID 18849464, 14701758, 11779868
- MAP2K3: ExTRI2 (3 up, 0 down); PMID 11304531, 15797859
- MAP2K4 (mitogen-activated protein kinase kinase 4): ExTRI2; PMID 11700022
- MAP2K5 (mitogen-activated protein kinase kinase 5): ExTRI2; PMID 28356344
- MAP2K6: ExTRI2 (2 up, 0 down); PMID 11304531
- MAP2K7: ExTRI2; PMID 25181017
- MAP3K12: ExTRI2; PMID 19146952
- MAP3K13: ExTRI2; PMID 19146952
- MAP3K2 (mitogen-activated protein kinase kinase kinase 2): ExTRI2; PMID 12640115
- MAP3K7 (mitogen-activated protein kinase kinase kinase 7): ExTRI2; PMID 19116914
- MAPK1: ExTRI2 (57 up, 4 down); PMID 28223426, 15845549, 9187136, 12941962, 23221422, 16580177, 29977209, 14604860 and 53 more
- MAPK11: ExTRI2; PMID 11264168
- MAPK14: ExTRI2 (20 up, 3 down); PMID 14676843, 19376806, 18234848, 15699470, 12947324, 26466383, 12730886, 26318418 and 18 more
- MAPK15 (mitogen-activated protein kinase 15): ExTRI2 (3 up, 0 down); PMID 11875070, 16484222
- MAPK3: ExTRI2 (3 up, 0 down); PMID 26318418, 28544129, 16877402, 20333648, 12734187
- MAPK7: ExTRI2 (14 up, 0 down); PMID 12640115, 11782488, 15036602, 14737115, 15086914, 11744021, 28356344, 17533370 and 3 more
- MAPK8: ExTRI2 (25 up, 1 down); PMID 28930674, 28544129, 21920544, 22734719, 12810717, 10766791, 15208664, 17055484 and 13 more
- MAPK9: ExTRI2 (2 up, 0 down); PMID 17400176
- MAPRE2 (microtubule associated protein RP/EB family member 2): ExTRI2; PMID 33755094
- MATK: ExTRI2; PMID 38064181
- MCF2: ExTRI2 (2 up, 0 down); PMID 31416844, 31089935
- MCL1: ExTRI2 (5 up, 1 down); PMID 19595668, 29107111, 27698077, 12370822, 33609273, 23650499, 33185634
- MDK: ExTRI2 (2 up, 0 down); PMID 17612500, 27393655
- MET: ExTRI2 (4 up, 0 down); PMID 33508432, 23213056, 21106725
- METTL3: ExTRI2; PMID 30578766
- MGAT2: ExTRI2; PMID 10749681
- MGAT5: ExTRI2 (4 up, 0 down); PMID 9235963, 10749681
- MIF: ExTRI2; PMID 24036910
- MIR10B: ExTRI2 (2 up, 0 down); PMID 20843787
- MIR128-2: ExTRI2; PMID 28179359
- MIR135B: ExTRI2; PMID 24735923
- MIR141: ExTRI2; PMID 24992595
- MIR150: ExTRI2; PMID 26391398
- MIR155HG: ExTRI2; PMID 23804646
- MIR221: ExTRI2; PMID 34382727
- MITF: ExTRI2 (2 up, 1 down); PMID 31547367, 30816523, 21887372
- MMP1: ExTRI2 (4 up, 0 down); PMID 28008134, 25181017, 32862200
- MMP10: ExTRI2; PMID 26802142
- MMP13 (matrix metallopeptidase 13): ExTRI2 (10 up, 0 down); PMID 29032615, 24385683, 11751895, 34425229, 20175118, 37906629
- MMP14: ExTRI2 (5 up, 0 down); PMID 29345412, 26001294, 24841138, 17389600, 23255596
- MMP2: ExTRI2 (41 up, 8 down); PMID 16453304, 26821191, 11884411, 38064181, 38212502, 19199380, 31012106, 19284568 and 25 more
- MMP3 (matrix metallopeptidase 3): ExTRI2 (5 up, 0 down); PMID 14730623, 35842459, 18571835, 12051699
- MMP7: ExTRI2 (5 up, 0 down); PMID 12958188, 38052369, 37085481
- MMP9 (matrix metallopeptidase 9): ExTRI2 (61 up, 6 down); PMID 26945908, 25159478, 24395134, 20649564, 27087131, 23353699, 33228717, 38212502 and 38 more
- MSN: ExTRI2; PMID 27130522
- MST1R: ExTRI2; PMID 10747844
- MTOR: ExTRI2 (6 up, 0 down); PMID 24412064, 21536148, 36763244, 21383697, 21062896, 33024087
- MUC1: ExTRI2 (4 up, 0 down); PMID 11152665, 11872746, 15897873, 17114345, 16158055
- MUC4: ExTRI2 (2 up, 0 down); PMID 36285687, 22537161
- MUC5AC: ExTRI2 (4 up, 0 down); PMID 20368025, 19841867, 36285687, 16377262
- MYB: ExTRI2; PMID 7516155
- MYC: ExTRI2 (29 up, 3 down); PMID 29263157, 12003786, 12907754, 11074000, 11847100, 26744520, 18679417, 11314009 and 21 more
- MYD88: ExTRI2; PMID 35003083
- MYH14: ExTRI2 (2 up, 0 down); PMID 29290990, 17449913
- MYL2: ExTRI2; PMID 29190494
- MYLK: ExTRI2 (2 up, 0 down); PMID 10362724, 11113114, 15838879, 12408982
- MYOG: ExTRI2 (3 up, 2 down); PMID 10817756, 12351660, 12384985, 2115425, 22095470
- NANOG: ExTRI2 (8 up, 0 down); PMID 26744520, 25108485, 37768037, 15148312, 29156746, 19223540, 23285066
- NCOA3 (nuclear receptor coactivator 3): ExTRI2; PMID 15570056
- NDRG1: ExTRI2; PMID 28701735
- NEDD4L: ExTRI2 (2 up, 0 down); PMID 30984758, 30232011
- NEDD9: ExTRI2 (2 up, 0 down); PMID 30144071, 10954702
- NFE2L2: ExTRI2 (2 up, 0 down); PMID 21690096, 32114856, 25921464
- NFKBIA: ExTRI2; PMID 15811852
- NGF: ExTRI2; PMID 20828835, 8497245
- NOLC1: ExTRI2 (2 up, 0 down); PMID 10480886, 17363602, 16203784, 15247284
- NOS1: ExTRI2; PMID 18652836
- NOS2: ExTRI2 (16 up, 3 down); PMID 19875457, 29957877, 16828070, 17267111, 21660948, 20015194, 10848596, 10565609 and 10 more
- NOS3: ExTRI2 (27 up, 1 down); PMID 18180305, 11717166, 17329403, 19351806, 12922018, 18325557, 14570928, 36080190 and 20 more
- NOTCH1: ExTRI2 (2 up, 0 down); PMID 22479394, 32896567, 35830762
- NOX1: ExTRI2 (4 up, 0 down); PMID 21505267, 18463161, 27813153, 20943948
- NOX4: ExTRI2 (2 up, 0 down); PMID 24300339, 25841779
- NPPA: ExTRI2 (7 up, 0 down); PMID 9857056, 8566334, 33602886, 11514617, 34176112, 12805241
- NPPB: ExTRI2; PMID 20974638
- NR1H3: ExTRI2; PMID 20080977
- NR1H4 (nuclear receptor subfamily 1 group H member 4): ExTRI2; PMID 21856289, 29968724
- NR1I2: ExTRI2 (3 up, 0 down); PMID 18692084, 22363234
- NR1I3: ExTRI2; PMID 22910411
- NR4A1: ExTRI2 (3 up, 0 down); PMID 19158234, 22575506
- NTN4: ExTRI2; PMID 38164180
- NTRK1: ExTRI2 (5 up, 0 down); PMID 17013927, 17215105, 11248116, 18698806, 20219970, 14988025
- NTRK2: ExTRI2; PMID 20101602
- NTS: ExTRI2 (5 up, 0 down); PMID 9288121
- ODC1: ExTRI2 (4 up, 0 down); PMID 22442341, 10393094, 15890344
- OPRM1: ExTRI2; PMID 19029294, 28818835
- OTC: ExTRI2; PMID 16891307
- P2RY1: ExTRI2; PMID 30232011
- P4HB: ExTRI2; PMID 29293453
- PANX1: ExTRI2 (7 up, 0 down); PMID 38168229, 35563450, 33965504, 34685689, 30814251, 19570022
- PARK7: ExTRI2; PMID 29725397
- PARP1: ExTRI2; PMID 34519134
- PCK2: ExTRI2; PMID 16891307
- PCMT1: ExTRI2; PMID 19371592
- PCNA: ExTRI2 (2 up, 0 down); PMID 35930599, 21628573
- PDE4A: ExTRI2; PMID 25742624
- PDGFA: ExTRI2; PMID 25686533
- PDGFRA: ExTRI2; PMID 22960170
- PDGFRB: ExTRI2 (6 up, 0 down); PMID 16638134, 31690042, 17991872, 23651497, 21251937, 20649564
- PDIA3: ExTRI2; PMID 8529662
- PDK1: ExTRI2 (3 up, 0 down); PMID 32730654, 10841774
- PDPK1: ExTRI2; PMID 18024423, 18559349
- PDPN: ExTRI2 (6 up, 0 down); PMID 20123990, 35472679, 31754214
- PEAK1 (pseudopodium enriched atypical kinase 1): ExTRI2 (2 up, 0 down); PMID 20534451, 22589274
- PEBP4 (phosphatidylethanolamine binding protein 4): ExTRI2; PMID 24276246
- PECAM1: ExTRI2 (4 up, 1 down); PMID 18243211, 9162084, 9624175, 18502612
- PGR: ExTRI2; PMID 19549591, 11606780, 19211567
- PIK3C3: ExTRI2 (2 up, 0 down); PMID 20551057, 24582588
- PIK3CA: ExTRI2 (2 up, 0 down); PMID 17369456, 17275257, 1851549
- PIK3CB: ExTRI2; PMID 19196950
- PIK3CD: ExTRI2; PMID 31505769
- PIK3CG: ExTRI2; PMID 14764634
- PIK3R1: ExTRI2 (10 up, 1 down); PMID 11689445, 9843784, 11598010, 16530387, 17275257, 19903481, 20534722, 16740687 and 3 more
- PIK3R2: ExTRI2; PMID 29496059
- PITX2: ExTRI2; PMID 35252406
- PLA2G1B: ExTRI2; PMID 21536681
- PLA2G4A (phospholipase A2 group IVA): ExTRI2 (9 up, 0 down); PMID 21702012, 21536681, 16857990, 21678415, 24915969, 20379791
- PLAG1: ExTRI2 (2 up, 0 down); PMID 15923603, 23270728
- PLAU: ExTRI2 (14 up, 6 down); PMID 12458339, 17222183, 10471383, 14676209, 16002410, 17611702, 16289236, 15149338 and 5 more
- PLAUR: ExTRI2 (14 up, 0 down); PMID 27377703, 17510314, 11313929, 14977859, 17317820, 11900220, 16407820, 16289236
- PLCB1: ExTRI2 (2 up, 0 down); PMID 26747500, 12393559
- PLCG1: ExTRI2 (13 up, 0 down); PMID 15872086, 7541047, 17003259, 17655858, 34143834, 12845332, 29524543, 22068908 and 2 more
- PLCG2: ExTRI2 (6 up, 0 down); PMID 12832411, 28779561, 7862136, 29695020, 1310981, 9670039, 16102041
- PLCL1 (phospholipase C like 1 (inactive)): ExTRI2; PMID 15143162
- PLD1: ExTRI2 (6 up, 0 down); PMID 25047119, 20421451, 17146759
- PLD2: ExTRI2 (2 up, 0 down); PMID 18004999, 29109268
- PLG: ExTRI2; PMID 31585940
- PLK1: ExTRI2; PMID 24369899
- POMC: ExTRI2 (2 up, 0 down); PMID 12970370
- POSTN: ExTRI2; PMID 24747072
- POTEF: ExTRI2 (2 up, 0 down); PMID 20631164, 17651734
- PPM1D: ExTRI2 (2 up, 0 down); PMID 37876819, 10553950
- PPP1R12A: ExTRI2; PMID 31155587
- PPP3CA: ExTRI2 (2 up, 0 down); PMID 32848033, 25005359
- PRAP1: ExTRI2; PMID 26945908, 14529415
- PRDX1: ExTRI2; PMID 35437018
- PRKAA1: ExTRI2; PMID 10553950
- PRKAB1: ExTRI2 (2 up, 0 down); PMID 31060777, 31760124
- PRKCA: ExTRI2 (4 up, 0 down); PMID 18955497, 16407820, 8954955
- PRKCD: ExTRI2 (13 up, 4 down); PMID 10319993, 14970215, 15024053, 20959447, 21251911, 11074000, 28597397, 7516899 and 9 more
- PRKCE: ExTRI2; PMID 20590627
- PRKCG: ExTRI2 (5 up, 0 down); PMID 20421451, 22905678, 11713277
- PRKCZ (protein kinase C zeta): ExTRI2 (2 up, 0 down); PMID 20307614
- PRKD1: ExTRI2; PMID 21132013
- PRKDC: ExTRI2 (3 up, 0 down); PMID 30224064
- PRKG1: ExTRI2 (2 up, 0 down); PMID 9675253
- PRLR: ExTRI2 (5 up, 0 down); PMID 18215306, 19892015, 23211297
- PROM1: ExTRI2; PMID 24468059, 19296573, 31100681
- PRSS3: ExTRI2; PMID 37395651
- PSMD4: ExTRI2 (2 up, 0 down); PMID 17459097
- PTGER3: ExTRI2; PMID 15331179
- PTGS1: ExTRI2 (2 up, 0 down); PMID 8598218
- PTGS2: ExTRI2 (69 up, 2 down); PMID 12707358, 19116446, 8598218, 25201048, 17017943, 26466383, 29894800, 15456896 and 37 more
- PTHLH: ExTRI2 (3 up, 0 down); PMID 8119972, 12941830, 19825997
- PTK2: ExTRI2 (71 up, 3 down); PMID 29787750, 18409068, 25711940, 17949712, 28423620, 21765460, 36154723, 27472394 and 97 more
- PTK2B (protein tyrosine kinase 2 beta): ExTRI2 (17 up, 0 down); PMID 23216754, 23119100, 21765460, 31115008, 21576132, 15056377, 15489898, 30020827 and 14 more
- PTPN1: ExTRI2; PMID 21632985
- PTPN11: ExTRI2 (3 up, 1 down); PMID 16414009, 16638134, 17605785, 21272002, 26269757
- PTPN6: ExTRI2 (6 up, 0 down); PMID 22120166, 14699166, 18680145, 8577729
- PXN: ExTRI2 (21 up, 3 down); PMID 35293964, 26945908, 18409068, 28423620, 22130962, 23119100, 18086565, 9417118 and 33 more
- RAC1: ExTRI2 (26 up, 0 down); PMID 25056912, 17369846, 22163037, 23119100, 26205662, 17255340, 28278510, 25239826 and 20 more
- RAC2: ExTRI2; PMID 18662984
- RAF1: ExTRI2 (8 up, 1 down); PMID 9380402, 15845549, 33597213, 24061856, 7923153, 12551923, 15849194
- RALA: ExTRI2; PMID 12218045
- RAP1A: ExTRI2 (10 up, 0 down); PMID 12221082, 11804588, 12734187, 16236484, 15504743
- RAP2B: ExTRI2; PMID 15143162
- RAPGEF1: ExTRI2 (2 up, 0 down); PMID 21876762, 22499769, 36737758
- RARA: ExTRI2; PMID 19934264
- RARB: ExTRI2; PMID 25516021
- RASA1 (RAS p21 protein activator 1): ExTRI2 (2 up, 0 down); PMID 11283609, 8626602, 7503985, 1328986, 22411953
- RASGRF1: ExTRI2 (2 up, 0 down); PMID 7681161, 10681520, 15513915, 16921254
- RBBP7: ExTRI2; PMID 16638134
- RBM3: ExTRI2 (2 up, 0 down); PMID 33272569
- RHOA: ExTRI2 (28 up, 16 down); PMID 17369846, 16452636, 10873807, 20843787, 19755152, 19334011, 24858043, 21937717 and 38 more
- RHOC: ExTRI2 (3 up, 0 down); PMID 20843787, 23691193
- RHOG: ExTRI2 (2 up, 0 down); PMID 28468978, 31793126
- RHOU: ExTRI2; PMID 20547754
- RICTOR: ExTRI2; PMID 24244675
- RIT1: ExTRI2 (2 up, 0 down); PMID 20219970
- RIT2: ExTRI2; PMID 18541665
- RMDN3: ExTRI2 (2 up, 0 down); PMID 21513978, 21972092
- RNF43: ExTRI2; PMID 31286874
- ROBO1: ExTRI2; PMID 21301049
- ROR1 (ROR family WNT receptor 1): ExTRI2; PMID 31452776
- RPS6KA3: ExTRI2 (2 up, 0 down); PMID 16723511, 18156174
- RPS6KB1: ExTRI2; PMID 12907754, 25328014, 26061184
- RPTOR: ExTRI2; PMID 37330581
- RRAS: ExTRI2; PMID 14996930, 7787881
- RRAS2: ExTRI2; PMID 29883056
- RUNX1: ExTRI2; PMID 26598521
- RXRA: ExTRI2; PMID 9812988, 35830762
- S100A10: ExTRI2; PMID 31585940
- S100A4: ExTRI2 (5 up, 0 down); PMID 19808905, 21289293, 7928629
- S100B: ExTRI2 (2 up, 0 down); PMID 21654685, 18452184
- SDC4: ExTRI2 (3 up, 0 down); PMID 32315719
- SDCBP: ExTRI2; PMID 25505176, 29109268
- SELE: ExTRI2 (2 up, 0 down); PMID 22240023
- SERPINB2: ExTRI2; PMID 2498314
- SERPINE1: ExTRI2 (25 up, 3 down); PMID 19132220, 15149338, 17855624, 18255094, 15372629, 12704650, 11918547, 15913578 and 8 more
- SERPINE2: ExTRI2 (4 up, 0 down); PMID 15622520
- SF1: ExTRI2; PMID 18182853
- SFTPB: ExTRI2; PMID 10617585
- SGK1: ExTRI2; PMID 30655532
- SH3PXD2A: ExTRI2 (2 up, 0 down); PMID 22021214, 20943948, 22973180, 25259869, 20609497, 19755710, 22584907
- SHC1: ExTRI2 (4 up, 0 down); PMID 10971656, 11773443, 9388490, 16825188, 8635462, 18448311, 11074000, 7527036 and 4 more
- SIAH2 (siah E3 ubiquitin protein ligase 2): ExTRI2; PMID 22037769
- SIGMAR1: ExTRI2; PMID 25889537
- SIRPA: ExTRI2; PMID 8943344, 10763828
- SIRT1: ExTRI2 (2 up, 0 down); PMID 32547094
- SIRT3: ExTRI2; PMID 28687409
- SKIL: ExTRI2; PMID 23178716
- SKP2: ExTRI2; PMID 25736378
- SLC11A1: ExTRI2 (2 up, 0 down); PMID 29723216
- SLC12A2: ExTRI2 (3 up, 0 down); PMID 25377086
- SLC13A2: ExTRI2; PMID 16173126
- SLC1A3: ExTRI2; PMID 18064044
- SLC22A1: ExTRI2 (3 up, 0 down); PMID 26920453
- SLC25A4: ExTRI2; PMID 22423112
- SLC25A5: ExTRI2; PMID 22423112
- SLC2A1: ExTRI2 (2 up, 0 down); PMID 18075837, 9002952
- SLC2A3 (solute carrier family 2 member 3): ExTRI2; PMID 33692467
- SLC2A4: ExTRI2; PMID 28729437
- SLC4A7: ExTRI2 (2 up, 0 down); PMID 24088818
- SLC9A3: ExTRI2 (2 up, 3 down); PMID 23703528, 12027224, 14978207
- SLK: ExTRI2 (3 up, 0 down); PMID 19525980, 28153048, 18382658
- SLTM: ExTRI2 (9 up, 1 down); PMID 19533669, 9010033, 24714091, 38030594, 35405500, 28810597, 23695548
- SMAD1: ExTRI2 (3 up, 0 down); PMID 34763099, 28167128, 16767106
- SMAD3: ExTRI2 (3 up, 0 down); PMID 27519288, 26377087, 32120837
- SMARCC1: ExTRI2; PMID 15923603
- SMPD1: ExTRI2 (2 up, 0 down); PMID 33238540
- SMPD3: ExTRI2 (2 up, 0 down); PMID 25347576, 23651497
- SNAI1: ExTRI2 (7 up, 0 down); PMID 24626807, 26392228, 24371298, 34884812, 29925404, 35044086, 32217696, 26154142 and 2 more
- SNAI2: ExTRI2 (5 up, 2 down); PMID 25533622, 20705589, 34145039, 14557254, 25151968, 35044086, 27166196, 29739791
- SNCA: ExTRI2; PMID 11078745, 32372484
- SNX10: ExTRI2; PMID 31208298
- SOAT1: ExTRI2; PMID 16172428
- SOCS1 (suppressor of cytokine signaling 1): ExTRI2 (3 up, 0 down); PMID 28608623, 22547696
- SOX17: ExTRI2; PMID 30471152
- SOX2: ExTRI2 (3 up, 0 down); PMID 23009336, 26744520, 24457967
- SP7: ExTRI2 (3 up, 0 down); PMID 25802190
- SPARC: ExTRI2 (2 up, 0 down); PMID 21798346
- SPHK1: ExTRI2 (2 up, 0 down); PMID 15231724, 23651497, 7510865
- SPP1: ExTRI2 (12 up, 0 down); PMID 21515937, 18712054, 22675553, 19903460, 12176960, 8622862
- SPRY2: ExTRI2 (3 up, 0 down); PMID 18297599, 15564375
- SRF: ExTRI2; PMID 10678165, 12912915
- ST3GAL5: ExTRI2; PMID 20447429
- STAT1: ExTRI2 (5 up, 0 down); PMID 21937683, 14521054, 11840778, 17362940, 16858407
- STAT3: ExTRI2 (73 up, 5 down); PMID 21681336, 19456249, 9531474, 19736311, 27216177, 19755418, 22130962, 19583841 and 72 more
- STAT5A: ExTRI2 (9 up, 0 down); PMID 17150037, 22090359, 22411868, 22018398, 10642538, 15976008, 25045345, 18638462 and 1 more
- STAT5B: ExTRI2 (4 up, 0 down); PMID 17997837, 12767047, 12429742, 19438593, 16849545
- STIM1: ExTRI2; PMID 28866365
- STMN2: ExTRI2; PMID 8497245
- SYK: ExTRI2 (8 up, 1 down); PMID 19235052, 31707778, 7513017, 37357611, 10747947, 17442668, 9670039, 21056031 and 1 more
- TAC1: ExTRI2; PMID 20435073
- TAGLN: ExTRI2 (2 up, 0 down); PMID 15591224
- TBX1 (T-box transcription factor 1): ExTRI2; PMID 37503095
- TBX19: ExTRI2; PMID 12970370
- TCIRG1: ExTRI2; PMID 18839319
- TFCP2: ExTRI2; PMID 26378040
- TGFA: ExTRI2 (3 up, 0 down); PMID 11559523, 20871631
- TGFB1: ExTRI2 (16 up, 0 down); PMID 25477471, 19778233, 23718910, 31181623, 2117705, 22095949, 23437118, 30116401 and 4 more
- TGFB1I1: ExTRI2 (6 up, 0 down); PMID 31584768, 18083901, 35625759, 22529104
- TGFBR2: ExTRI2; PMID 33333125
- TGIF1: ExTRI2; PMID 25791921, 25537191
- THPO: ExTRI2 (2 up, 0 down); PMID 33501731
- THY1: ExTRI2; PMID 8497245
- TMPRSS2: ExTRI2 (2 up, 0 down); PMID 23270728, 28968951
- TNC: ExTRI2 (4 up, 0 down); PMID 35948987, 15336554, 31521948
- TNF: ExTRI2 (14 up, 2 down); PMID 19778233, 20097764, 17873284, 21354239, 25047119, 10657625, 17719638, 24111605 and 4 more
- TNFRSF12A: ExTRI2 (7 up, 1 down); PMID 25392346, 29500337, 29724813, 32225128, 35638347
- TNK2: ExTRI2 (2 up, 1 down); PMID 21309750, 36178070
- TP53: ExTRI2 (12 up, 9 down); PMID 21239614, 17051326, 23681232, 22303479, 25113562, 19349302, 22843228, 35394839 and 10 more
